N-hydroxy-2-aminofluorene
Homo sapiens, Comparative Toxicogenomics Database, MeSH C001368

Interactions in context:
- NAT1 protein results in increased acetylation of N-hydroxy-2-aminofluorene (PMID 12088197)
